# compound 9a [PMID: 22266036]
Type: synthetic organic

Targets:
1. mGlu1 receptor [GRM1] (allosteric modulator, negative; pKi 8.4; human; PMID 22266036)
2. mGlu1 receptor [GRM1] (allosteric modulator, negative; pIC50 8.2; human; PMID 22266036)